Pathway figure: The signaling pathway involved in 4-1BB
Paper: Blocking the 4-1BB Pathway Ameliorates Crystalline Silica-induced Lung Inflammation and Fibrosis in Mice. Chao Li, et al. Theranostics. 2016;6(12):2052-2067. PMC5039680, F9

Caption: A The signaling pathway involved in 4-1BB. B Schematic diagram of effects of blocking the 4-1BB signaling pathway in crystalline silica-induced lung fibrosis.
